Pathway figure: Future multimodal ecosystem and breakthrough pathways for syphilis diagnosis and management
Paper: Technological innovations and breakthrough pathways in syphilis diagnosis: addressing global resurgence and the journey toward elimination. Juan Hu, et al. Front Cell Infect Microbiol. 2026 Apr 01;16(NA). PMC13079286, F3
Candidate Homo sapiens genes, from OCR of the figure and alias matching: IMPACT, POMC, APRT, MFAP1, CSF2, LAMC2, SYNC, IK, DYRK3

Caption: The future multimodal ecosystem and breakthrough pathways for syphilis diagnosis and management. This conceptual diagram illustrates a patient-centered diagnostic ecosystem driven by technological convergence. The Inner Core represents diverse, increasingly non-invasive sampling methods accessible at the point of care. The Middle “Innovation Engine” Ring highlights three clusters of breakthrough technologies: ultrasensitive molecular diagnostics (e.g., CRISPR), novel biosensors integrated with advanced materials (e.g., microfluidics), and AI-powered digital readers that ensure objective interpretation and connectivity. These innovations radiate outwards to empower The Outer Impact Ring, facilitating targeted biomedical interventions (Vaccines, DoxyPEP), enabling real-time digital surveillance networks, and ultimately aiming for the dual public health goals of eliminating congenital syphilis and achieving global health equity through decentralized access. AI, Antibody Index; AMR, Antimicrobial Resistance; BBB, Blood-Brain Barrier; CDC, Centers for Disease Control and Prevention; cfDNA, Cell-Free DNA; CMIA, Chemiluminescent Microparticle Immunoassay; CNS, Central Nervous System; CS, Congenital Syphilis; CSF, Cerebrospinal Fluid; CSF-VDRL, Venereal Disease Research Laboratory Test in Cerebrospinal Fluid; DALY, Disability-Adjusted Life-Years; DFM, Darkfield Microscopy; DoxyPEP, Doxycycline Post-Exposure Prophylaxis; EIA, Enzyme Immunoassay; ELISA, Enzyme-Linked Immunosorbent Assay; FDA, Food and Drug Administration; FTA-ABS, Fluorescent Treponemal Antibody Absorption; FTK, First to Know (Syphilis Test); HIV, Human Immunodeficiency Virus; IHC, Immunohistochemistry; LFICT, Lateral Flow Immunochromatographic Test; LISA, Luciferase Immunosorbent Assay; mNGS, Metagenomic Next-Generation Sequencing; MSM, Men who have Sex with Men; NAAT, Nucleic Acid Amplification Test; NGS, Next-Generation Sequencing; NS, Neurosyphilis; NTT, Nontreponemal Test; OMP, Outer Membrane Protein; OTC, Over-the-Counter; PCR, Polymerase Chain Reaction; POC, Point-of-Care; PrEP, Pre-Exposure Prophylaxis; QALY, Quality-Adjusted Life-Year; RDT, Rapid Diagnostic Test; RPR, Rapid Plasma Reagin; RSA, Reverse-Sequence Algorithm; S/Co, Signal-to-Cutoff (Ratio); SST, Syphilis Self-Testing; TA, Traditional Algorithm; TGW, Transgender Women; TMA, Transcription-Mediated Amplification; TP, Treponema pallidum; TPPA, Treponema pallidum Particle Agglutination; TRUST, Toluidine Red Unheated Serum Test; TT, Treponemal Test; VDRL, Venereal Disease Research Laboratory; WHO, World Health Organization
